The Human Metapneumovirus (HMPV) Viroporin (HMPV-Viroporin) Family (TC 1.A.90)

Transporter Classification Database family. Class 1: Channels/Pores; subclass 1.A: α-Type Channels.

Human metapneumovirus (HMPV), first identified in 2001, is a causative agent of severe respiratory tract disease worldwide. The SH protein is one of three glycoproteins encoded by all strains of HMPV. These three glycoproteins are the G protein, which plays a role in glycosaminoglycan binding, the fusion (F) protein, which is necessary and sufficient for both viral binding to the target cell and fusion between the cellular plasma membrane and the viral membrane, and the SH (small hydrophobic) protein, which appears to be a viroporin.

The SH protein of the closely related respiratory syncytial virus may also function as a viroporin, It forms oligomeric structures consistent with a pore and alters membrane permeability. Masante et al. (2014) showed that both the full-length HMPV SH protein and the isolated SH protein transmembrane domain can associate into higher order oligomers. In addition, HMPV SH expression resulted in increases in permeability to hygromycin B and alteration of subcellular localization of a fluorescent dye, indicating that SH affects membrane permeability. These results suggest that the HMPV SH protein has characteristics consistent with those of a viroporin.

Masante et al. (2014) also reported that expression of the HMPV SH protein can significantly decrease HMPV F protein-promoted membrane fusion activity, with the SH extracellular domain and transmembrane domain playing the key role in this inhibition. This suggests that the HMPV SH protein may regulate both membrane permeability and fusion protein function during viral infection.

Bombyx mori densovirus type 1 (BmDV) causes flacherie disease in silkworms. The nonsusceptibility to BmDV among certain silkworm strains is determined independently by two genes, nsd-1 and nid-1Ito et al. 2018 isolated the nsd-1 gene and showed that it encodes a Bombyx-specific mucin-like glycoprotein with a single TMS. The NSD-1 protein was specifically expressed in the larval midgut epithelium, the known infection site of BmDV. Sequence analysis of the nsd-1 gene from 13 resistant and 12 susceptible strains suggested that a specific arginine residue in the extracellular tail of the NSD-1 protein was common among susceptible strains. Germline transformation of the susceptible-type nsd-1 (with a single nucleotide substitution) conferred susceptibility to resistant larvae, indicating that the + (nsd-1) gene is required for the susceptibility of B. mori larvae to BmDV, and this susceptibility is solely a result of the substitution of a single amino acid with arginine. Thus, a novel membrane-bound mucin-like protein functions as a cell-surface receptor for a densovirus (Ito et al. 2018). The N-termini of these proteins resemble glutamyl aminopeptidase-like isoform X2 of Papilio xuthus (XP_013180265).